microRNA: hsa-miR-653-5p
Species: Homo sapiens
Database: miRTarBase
Content: experimentally tested microRNA to target interactions; genes are those of the organism named

Repressed targets with strong evidence (3):
- DLD (dihydrolipoamide dehydrogenase): Luciferase reporter assay, Western blotting, qRT-PCR (site AUAAAUUUAGUAUUUUGUUUCAG); PMID 37334893
- KLF6 (KLF transcription factor 6): Luciferase reporter assay, Western blotting, qRT-PCR (site UCCAGAAAGGC AUUGU-GCAACAC AU); PMID 36605481
- SOX30 (SRY-box transcription factor 30): Luciferase reporter assay, qRT-PCR, Western blotting (site AAACUAGAGAGUCUGGAUGUUUCAU); PMID 31889959

Weak evidence from HITS-CLIP, PMID 19536157 (9):
GLUD2, ANKRD6, SERINC3, SERP1, GJB7, BACE1, GLUD1, BBX, STYK1

Weak evidence from HITS-CLIP, PMID 23313552 (4):
- AQP3 (aquaporin 3 (Gill blood group))
- MOB1B (MOB kinase activator 1B)
- MTDH (metadherin)
- PAPOLG (poly(A) polymerase gamma)

Weak evidence from HITS-CLIP, PMID 23824327 (7):
- DZIP1L (DAZ interacting zinc finger protein 1 like)
- RBM25 (RNA binding motif protein 25)
- STAT1 (signal transducer and activator of transcription 1)
- IGFBP5 (insulin like growth factor binding protein 5)
- DOK6 (docking protein 6)
- CHCHD4 (coiled-coil-helix-coiled-coil-helix domain containing 4)
- AK2 (adenylate kinase 2)

Weak evidence from HITS-CLIP, PMID 27418678 (1):
PCNP

Weak evidence from HITS-CLIP, PMID 28735896 (1):
MAPKAPK5

Weak evidence from PAR-CLIP, HITS-CLIP, PMID 21572407 (2):
- FBXL18 (F-box and leucine rich repeat protein 18)
- SMAD9 (SMAD family member 9)

Weak evidence from PAR-CLIP, PMID 20371350 (6):
ATG10, GNAQ, PAWR, TSN, UBE2V2, ZNF813

Weak evidence from PAR-CLIP, PMID 21572407 (8):
- ATP5MC3 (ATP synthase membrane subunit c locus 3)
- BAG4 (BAG cochaperone 4)
- DCAF5 (DDB1 and CUL4 associated factor 5)
- ELMOD2 (ELMO domain containing 2)
- LUZP2 (leucine zipper protein 2)
- MECP2 (methyl-CpG binding protein 2)
- TUB (TUB bipartite transcription factor)
- ZSCAN12 (zinc finger and SCAN domain containing 12)

Weak evidence from PAR-CLIP, PMID 22012620 (4):
AASS, CLIP1, LVRN, MRPL22

Weak evidence from PAR-CLIP, PMID 22100165 (6):
CC2D1B, NR5A2, SEM1, SEPHS1, TBX18, YIPF4

Weak evidence from PAR-CLIP, PMID 22291592 (3):
REPS1 TRIM56 PAX6

Weak evidence from PAR-CLIP, PMID 23446348 (7):
- SH3BP4 (SH3 domain binding protein 4)
- UBE2D1 (ubiquitin conjugating enzyme E2 D1)
- C9orf40 (chromosome 9 open reading frame 40)
- HOXD8 (homeobox D8)
- CALM2 (calmodulin 2)
- FLCN (folliculin)
- EIF1AX (eukaryotic translation initiation factor 1A X-linked)

Weak evidence from PAR-CLIP, PMID 23592263 (5):
ADPRHL1, RNF38, RPS27A, TFPI, YWHAE

Weak evidence from PAR-CLIP, PMID 24398324 (3):
MTRNR2L10 MTRNR2L8 TPBG

Weak evidence from PAR-CLIP, PMID 26701625 (3):
- DCBLD2 (discoidin, CUB and LCCL domain containing 2)
- HOXA10 (homeobox A10)
- UBC (ubiquitin C)

Weak evidence from PAR-CLIP, PMID 27292025 (6):
C1GALT1C1, ALDOA, IL6R, RDH10, RABAC1, ETF1
